Type: synthetic organic

Targets:
1. histone deacetylase 10 [HDAC10] (inhibitor, inhibition; pIC50 6.9; human; PMID 37057760)
2. histone deacetylase 3 [HDAC3] (inhibitor, inhibition; pIC50 7.1; human; PMID 37057760)
3. histone deacetylase 6 [HDAC6] (inhibitor, inhibition; pIC50 8.2; human; PMID 37057760)
4. Janus kinase 1 [JAK1] (inhibitor, inhibition; pIC50 7.4; human; PMID 37057760)
5. Janus kinase 2 [JAK2] (inhibitor, inhibition; pIC50 8.1; human; PMID 37057760)
6. Janus kinase 3 [JAK3] (inhibitor, inhibition; pIC50 6.0; human; PMID 37057760)
7. tyrosine kinase 2 [TYK2] (inhibitor, inhibition; pIC50 6.1; human; PMID 37057760)

Ligand: compound 30 [PMID: 37057760]